N-methylpyrrolidone degradation (MetaCyc pathway)

4 reactions in ModelSEED biochemistry, ordered through shared intermediates.

1. 2 H2O + ATP + 1-Methyl-2-pyrrolidinone => ADP + Phosphate + H+ + 4-Methylaminobutyrate
  unnamed reaction, rxn46732
2. H2O + 4-Methylaminobutyrate => 2 H+ + Methanamine + 4-Oxobutanoate
  4-methylaminobutanoate hydrolase, rxn23354; EC 3.5.1.-
3. H2O + NAD + 4-Oxobutanoate => NADH + Succinate + 2 H+
  Succinate-semialdehyde:NAD+ oxidoreductase, rxn00508; EC 1.2.1.16, 1.2.1.24; dG'0 -8.0 +/- 0.7 kcal/mol (eQuilibrator)
4. H2O + O2 + 4-Methylaminobutyrate => H2O2 + Methanamine + 4-Oxobutanoate
  4-methylaminobutanoate methylamidohydrolase, rxn40005; EC 1.5.3.21

Classes: Degradation/Utilization/Assimilation-Other; Degradation/Utilization/Assimilation